MNXR156196: Ethanolamine kinase

Reaction: Ethanolamine phosphate + ADP = ethanolamine + ATP
Not balanced or not checked.
Compounds:
- Ethanolamine phosphate (MNXM1092962; biggM:ethap)
- ADP (MNXM40333; chebi:456216), C10H12N5O10P2, charge -3, SMILES NC1=NC=NC2=C1N=CN2[C@@H]1O[C@H](COP(=O)([O-])OP(=O)([O-])[O-])[C@@H](O)[C@H]1O
- ethanolamine (MNXM218; chebi:57603), C2H8NO, charge 1, SMILES [NH3+]CCO
- ATP (MNXM3; chebi:30616), C10H12N5O13P3, charge -4, SMILES NC1=NC=NC2=C1N=CN2[C@@H]1O[C@H](COP(=O)([O-])OP(=O)([O-])OP(=O)([O-])[O-])[C@@H](O)[C@H]1O

The same reaction in each source database:
- BiGG ETHAMK (Ethanolamine kinase): ADP C10H12N5O10P2 + H+ + Ethanolamine phosphate C2H7NO4P = ATP C10H12N5O13P3 + Ethanolamine
